OR1E3 (Homo sapiens): relations recorded in Comparative Toxicogenomics Database

OR1E3 is affected by methotrexate [PMID 24449571].